MNXR103560: Propionyl Coenzyme A C2-Trimethyltridecanoyltransferase

Reaction: chenodeoxycholoyl-CoA (MNXM1103837) + propanoyl-CoA (MNXM1364266) + H2O (WATER) = (25R)-3alpha,7alpha-dihydroxy-5beta-cholestan-26-oyl-CoA (MNXM1104095) + CoA (MNXM727276) + O2 (MNXM735438)
Mass and charge balanced.

The same reaction in each source database:
- BiGG RE1836C (Propionyl Coenzyme A C2-Trimethyltridecanoyltransferase): H2O H2O + Propanoyl-CoA + Chenodeoxycholoyl coenzyme a = Coenzyme A + O2 O2 + 3alpha,7alpha-Dihydroxy-5beta-cholestanoyl-CoA
- BiGG SCP3x (Peroxisomal thiolase 2): H2O H2O + Chenodeoxycholoyl coenzyme a + Propanoyl-CoA = Coenzyme A + O2 O2 + 3alpha,7alpha-Dihydroxy-5beta-cholestanoyl-CoA
- VMH RE1836C: O2 + Coenzyme A + 3alpha,7alpha-Dihydroxy-5beta-cholestanoyl-CoA => Water + Propanoyl-CoA + chenodeoxycholoyl coenzyme a
- VMH RE1836M: O2 + Coenzyme A + 3alpha,7alpha-Dihydroxy-5beta-cholestanoyl-CoA => Water + Propanoyl-CoA + chenodeoxycholoyl coenzyme a
- VMH RE1836X: Coenzyme A + O2 + 3alpha,7alpha-Dihydroxy-5beta-cholestanoyl-CoA => Water + chenodeoxycholoyl coenzyme a + Propanoyl-CoA
